Relations of Homo sapiens TET2-AS1 in Comparative Toxicogenomics Database, through Pathway Commons

TET2-AS1 is affected by Lactic Acid [PMID 30851411]; S-(1,2-dichlorovinyl)-L-cysteine [PMID 35811015]; lipopolysaccharide [PMID 35811015].